RHEA:25025: S-methyl-5'-thioadenosine deaminase

Enzyme classification: EC 3.5.4.31, S-methyl-5'-thioadenosine deaminase
Equation: S-methyl-5'-thioadenosine + H2O + H(+) = S-methyl-5'-thioinosine + NH4(+)
Left side:
- S-methyl-5'-thioadenosine [5'-S-methyl-5'-thioadenosine]: CHEBI:17509; formula C11H15N5O3S, charge 0; SMILES CSC[C@H]1O[C@@H](n2cnc3c(N)ncnc32)[C@H](O)[C@@H]1O
- H2O [water]: CHEBI:15377; formula H2O, charge 0; SMILES O
- H(+) [hydron]: CHEBI:15378; formula H, charge 1; SMILES [H+]
Right side:
- S-methyl-5'-thioinosine [5'-S-methyl-5'-thioinosine]: CHEBI:48595; formula C11H14N4O4S, charge 0; SMILES CSC[C@H]1O[C@@H](n2cnc3c(O)ncnc32)[C@H](O)[C@@H]1O
- NH4(+) [ammonium]: CHEBI:28938; formula H4N, charge 1; SMILES [NH4+]
Reaction SMILES (left to right): CSC[C@H]1O[C@@H](N2C=NC3=C2N=CN=C3N)[C@H](O)[C@@H]1O.[H]O[H].[H+]>>CSC[C@H]1O[C@@H](N2C=NC3=C2N=CN=C3O)[C@H](O)[C@@H]1O.[H][N+]([H])([H])[H]
Status: approved, chemically balanced.
Gene Ontology function: GO:0090614 5'-methylthioadenosine deaminase activity

Enzymes curated in Swiss-Prot (82 proteins, 80 organisms):
- Methanocaldococcus jannaschii (strain ATCC 43067 / DSM 2661 / JAL-1 / JCM 10045 / NBRC 100440) (Methanococcus jannaschii): dadD, 5'-deoxyadenosine deaminase (Q58936; physiological direction left-to-right; experimental; PMID:24375099)
- Plasmodium berghei (strain Anka): ADA, Adenosine deaminase (A0A509ALD0; experimental; PMID:19728741)
- Plasmodium cynomolgi (strain B): ADA, Adenosine deaminase (K6UCV4; experimental; PMID:19728741)
- Plasmodium falciparum (isolate 3D7): ADA, Adenosine deaminase (Q8IJA9; experimental; PMID:19728741, PMID:31002765)
- Plasmodium knowlesi: ADA, Adenosine deaminase (A0A1Y3DYH2; experimental; PMID:19728741)
- Plasmodium vivax (strain Salvador I): ADA, Adenosine deaminase (A5KE01; experimental; PMID:19728741)
- Thermotoga maritima (strain ATCC 43589 / DSM 3109 / JCM 10099 / NBRC 100826 / MSB8): mtaD, 5-methylthioadenosine/S-adenosylhomocysteine deaminase (Q9X034; experimental; PMID:17603473)
- Acetivibrio thermocellus (strain ATCC 27405 / DSM 1237 / JCM 9322 / NBRC 103400 / NCIMB 10682 / NRRL B-4536 / VPI 7372) (Clostridium thermocellum): mtaD, 5-methylthioadenosine/S-adenosylhomocysteine deaminase (A3DEQ2; by sequence model)
- Aquifex aeolicus (strain VF5): mtaD, 5-methylthioadenosine/S-adenosylhomocysteine deaminase (O66851; by sequence model)
- Archaeoglobus fulgidus (strain ATCC 49558 / DSM 4304 / JCM 9628 / NBRC 100126 / VC-16): mtaD2, 5-methylthioadenosine/S-adenosylhomocysteine deaminase 2 (O29265; by sequence model); mtaD1, 5-methylthioadenosine/S-adenosylhomocysteine deaminase 1 (O29701; by sequence model)
- Bacillus anthracis: mtaD, 5-methylthioadenosine/S-adenosylhomocysteine deaminase (Q81S14; by sequence model)
- Bacillus anthracis (strain A0248): mtaD, 5-methylthioadenosine/S-adenosylhomocysteine deaminase (C3P768; by sequence model)
- Bacillus anthracis (strain CDC 684 / NRRL 3495): mtaD, 5-methylthioadenosine/S-adenosylhomocysteine deaminase (C3L6N3; by sequence model)
- Bacillus cereus (strain 03BB102): mtaD, 5-methylthioadenosine/S-adenosylhomocysteine deaminase (C1EPN0; by sequence model)
- Bacillus cereus (strain AH187): mtaD, 5-methylthioadenosine/S-adenosylhomocysteine deaminase (B7HMN9; by sequence model)
- Bacillus cereus (strain AH820): mtaD, 5-methylthioadenosine/S-adenosylhomocysteine deaminase (B7JJI0; by sequence model)
- Bacillus cereus (strain ATCC 10987 / NRS 248): mtaD, 5-methylthioadenosine/S-adenosylhomocysteine deaminase (O31352; by sequence model)
- Bacillus cereus (strain ATCC 14579 / DSM 31 / CCUG 7414 / JCM 2152 / NBRC 15305 / NCIMB 9373 / NCTC 2599 / NRRL B-3711): mtaD, 5-methylthioadenosine/S-adenosylhomocysteine deaminase (Q81F14; by sequence model)
- Bacillus cereus (strain B4264): mtaD, 5-methylthioadenosine/S-adenosylhomocysteine deaminase (B7HIQ2; by sequence model)
- Bacillus cereus (strain G9842): mtaD, 5-methylthioadenosine/S-adenosylhomocysteine deaminase (B7IS56; by sequence model)
- Bacillus cereus (strain ZK / E33L): mtaD, 5-methylthioadenosine/S-adenosylhomocysteine deaminase (Q63CU1; by sequence model)
- Bacillus cytotoxicus (strain DSM 22905 / CIP 110041 / 391-98 / NVH 391-98): mtaD, 5-methylthioadenosine/S-adenosylhomocysteine deaminase (A7GNR9; by sequence model)
- Bacillus thuringiensis (strain Al Hakam): mtaD, 5-methylthioadenosine/S-adenosylhomocysteine deaminase (A0RCM7; by sequence model)
- Bacillus thuringiensis subsp. konkukian (strain 97-27): mtaD, 5-methylthioadenosine/S-adenosylhomocysteine deaminase (Q6HK87; by sequence model)
- Caldanaerobacter subterraneus subsp. tengcongensis (strain DSM 15242 / JCM 11007 / NBRC 100824 / MB4) (Thermoanaerobacter tengcongensis): mtaD, 5-methylthioadenosine/S-adenosylhomocysteine deaminase (Q8R9L4; by sequence model)
- Caldicellulosiruptor saccharolyticus (strain ATCC 43494 / DSM 8903 / Tp8T 6331): mtaD, 5-methylthioadenosine/S-adenosylhomocysteine deaminase (A4XJI3; by sequence model)
- Carboxydothermus hydrogenoformans (strain ATCC BAA-161 / DSM 6008 / Z-2901): mtaD, 5-methylthioadenosine/S-adenosylhomocysteine deaminase (Q3AC64; by sequence model)
- Clostridium tetani (strain Massachusetts / E88): mtaD, 5-methylthioadenosine/S-adenosylhomocysteine deaminase (Q891Y7; by sequence model)
- Desulfitobacterium hafniense (strain DSM 10664 / DCB-2): mtaD, 5-methylthioadenosine/S-adenosylhomocysteine deaminase (B8FRL9; by sequence model)
- Desulfitobacterium hafniense (strain Y51): mtaD, 5-methylthioadenosine/S-adenosylhomocysteine deaminase (Q24UA2; by sequence model)
- Desulforamulus reducens (strain ATCC BAA-1160 / DSM 100696 / MI-1) (Desulfotomaculum reducens): mtaD, 5-methylthioadenosine/S-adenosylhomocysteine deaminase (A4J675; by sequence model)
- Desulforudis audaxviator (strain MP104C): mtaD, 5-methylthioadenosine/S-adenosylhomocysteine deaminase (B1I2P4; by sequence model)
- Desulfovibrio desulfuricans (strain ATCC 27774 / DSM 6949 / MB): mtaD, 5-methylthioadenosine/S-adenosylhomocysteine deaminase (B8J2Q8; by sequence model)
- Dictyoglomus thermophilum (strain ATCC 35947 / DSM 3960 / H-6-12): mtaD, 5-methylthioadenosine/S-adenosylhomocysteine deaminase (B5YDN9; by sequence model)
- Dictyoglomus turgidum (strain DSM 6724 / Z-1310): mtaD, 5-methylthioadenosine/S-adenosylhomocysteine deaminase (B8E183; by sequence model)
- Halalkalibacterium halodurans (strain ATCC BAA-125 / DSM 18197 / FERM 7344 / JCM 9153 / C-125) (Bacillus halodurans): mtaD, 5-methylthioadenosine/S-adenosylhomocysteine deaminase (Q9KC82; by sequence model)
- Haloarcula marismortui (strain ATCC 43049 / DSM 3752 / JCM 8966 / VKM B-1809) (Halobacterium marismortui): mtaD, 5-methylthioadenosine/S-adenosylhomocysteine deaminase (Q5UYR3; by sequence model)
- Halobacterium salinarum (strain ATCC 700922 / JCM 11081 / NRC-1) (Halobacterium halobium): mtaD, 5-methylthioadenosine/S-adenosylhomocysteine deaminase (Q9HN51; by sequence model)
- Haloquadratum walsbyi (strain DSM 16790 / HBSQ001): mtaD, 5-methylthioadenosine/S-adenosylhomocysteine deaminase (Q18EV7; by sequence model)
- Halothermothrix orenii (strain H 168 / OCM 544 / DSM 9562): mtaD, 5-methylthioadenosine/S-adenosylhomocysteine deaminase (B8CX03; by sequence model)
- Lawsonia intracellularis (strain PHE/MN1-00): mtaD, 5-methylthioadenosine/S-adenosylhomocysteine deaminase (Q1MR44; by sequence model)
- Methanobrevibacter smithii (strain ATCC 35061 / DSM 861 / OCM 144 / PS): dadD, 5'-deoxyadenosine deaminase (A5UMN6; physiological direction left-to-right; by sequence model)
- Methanococcoides burtonii (strain DSM 6242 / NBRC 107633 / OCM 468 / ACE-M): dadD, 5'-deoxyadenosine deaminase (Q12WS1; physiological direction left-to-right; by sequence model)
- Methanococcus aeolicus (strain ATCC BAA-1280 / DSM 17508 / OCM 812 / Nankai-3): dadD, 5'-deoxyadenosine deaminase (A6UUG9; physiological direction left-to-right; by sequence model)
- Methanococcus maripaludis (strain C5 / ATCC BAA-1333): dadD, 5'-deoxyadenosine deaminase (A4FW32; physiological direction left-to-right; by sequence model)
- Methanococcus maripaludis (strain C6 / ATCC BAA-1332): dadD, 5'-deoxyadenosine deaminase (A9A9H3; physiological direction left-to-right; by sequence model)
- Methanococcus maripaludis (strain C7 / ATCC BAA-1331): dadD, 5'-deoxyadenosine deaminase (A6VH76; physiological direction left-to-right; by sequence model)
- Methanococcus maripaludis (strain DSM 14266 / JCM 13030 / NBRC 101832 / S2 / LL): dadD, 5'-deoxyadenosine deaminase (Q6LX61; physiological direction left-to-right; by sequence model)
- Methanococcus vannielii (strain ATCC 35089 / DSM 1224 / JCM 13029 / OCM 148 / SB): dadD, 5'-deoxyadenosine deaminase (A6UQD4; physiological direction left-to-right; by sequence model)
- Methanopyrus kandleri (strain AV19 / DSM 6324 / JCM 9639 / NBRC 100938): dadD, 5'-deoxyadenosine deaminase (Q8TYD4; physiological direction left-to-right; by sequence model)
- Methanoregula boonei (strain DSM 21154 / JCM 14090 / 6A8): dadD, 5'-deoxyadenosine deaminase (A7I6C5; physiological direction left-to-right; by sequence model)
- Methanosarcina acetivorans (strain ATCC 35395 / DSM 2834 / JCM 12185 / C2A): dadD, 5'-deoxyadenosine deaminase (Q8TRA4; physiological direction left-to-right; by sequence model)
- Methanosarcina barkeri (strain Fusaro / DSM 804): dadD, 5'-deoxyadenosine deaminase (Q466Q9; physiological direction left-to-right; by sequence model)
- Methanosarcina mazei (strain ATCC BAA-159 / DSM 3647 / Goe1 / Go1 / JCM 11833 / OCM 88) (Methanosarcina frisia): dadD, 5'-deoxyadenosine deaminase (Q8PUQ3; physiological direction left-to-right; by sequence model)
- Methanosphaera stadtmanae (strain ATCC 43021 / DSM 3091 / JCM 11832 / MCB-3): dadD, 5'-deoxyadenosine deaminase (Q2NHL6; physiological direction left-to-right; by sequence model)
- Methanospirillum hungatei JF-1 (strain ATCC 27890 / DSM 864 / NBRC 100397 / JF-1): dadD, 5'-deoxyadenosine deaminase (Q2FRU6; physiological direction left-to-right; by sequence model)
- Methanothermobacter thermautotrophicus (strain ATCC 29096 / DSM 1053 / JCM 10044 / NBRC 100330 / Delta H) (Methanobacterium thermoautotrophicum): dadD, 5'-deoxyadenosine deaminase (O27549; physiological direction left-to-right; by sequence model)
- Methanothrix thermoacetophila (strain DSM 6194 / JCM 14653 / NBRC 101360 / PT) (Methanosaeta thermophila): dadD, 5'-deoxyadenosine deaminase (A0B7V2; physiological direction left-to-right; by sequence model)
- Moorella thermoacetica (strain ATCC 39073 / JCM 9320): mtaD, 5-methylthioadenosine/S-adenosylhomocysteine deaminase (Q2RJW1; by sequence model)
- Natronomonas pharaonis (strain ATCC 35678 / DSM 2160 / CIP 103997 / JCM 8858 / NBRC 14720 / NCIMB 2260 / Gabara) (Halobacterium pharaonis): mtaD, 5-methylthioadenosine/S-adenosylhomocysteine deaminase (Q3ITF7; by sequence model)
- Nitratidesulfovibrio vulgaris (strain ATCC 29579 / DSM 644 / CCUG 34227 / NCIMB 8303 / VKM B-1760 / Hildenborough) (Desulfovibrio vulgaris): mtaD, 5-methylthioadenosine/S-adenosylhomocysteine deaminase (Q72B14; by sequence model)
- Nitratidesulfovibrio vulgaris (strain DP4) (Desulfovibrio vulgaris): mtaD, 5-methylthioadenosine/S-adenosylhomocysteine deaminase (A1VD37; by sequence model)
- Nitratidesulfovibrio vulgaris (strain DSM 19637 / Miyazaki F) (Desulfovibrio vulgaris): mtaD, 5-methylthioadenosine/S-adenosylhomocysteine deaminase (B8DKS6; by sequence model)
- Pelotomaculum thermopropionicum (strain DSM 13744 / JCM 10971 / SI): mtaD, 5-methylthioadenosine/S-adenosylhomocysteine deaminase (A5D1G6; by sequence model)
- Pyrococcus abyssi (strain GE5 / Orsay): mtaD, 5-methylthioadenosine/S-adenosylhomocysteine deaminase (Q9V0Y5; by sequence model)
- Pyrococcus furiosus (strain ATCC 43587 / DSM 3638 / JCM 8422 / Vc1): mtaD, 5-methylthioadenosine/S-adenosylhomocysteine deaminase (Q8U0P7; by sequence model)
- Pyrococcus horikoshii (strain ATCC 700860 / DSM 12428 / JCM 9974 / NBRC 100139 / OT-3): mtaD, 5-methylthioadenosine/S-adenosylhomocysteine deaminase (O59184; by sequence model)
- Saccharophagus degradans (strain 2-40 / ATCC 43961 / DSM 17024): mtaD, 5-methylthioadenosine/S-adenosylhomocysteine deaminase (Q21IS0; by sequence model)
- Shouchella clausii (strain KSM-K16) (Alkalihalobacillus clausii): mtaD, 5-methylthioadenosine/S-adenosylhomocysteine deaminase (Q5WGA8; by sequence model)
- Symbiobacterium thermophilum (strain DSM 24528 / JCM 14929 / IAM 14863 / T): mtaD, 5-methylthioadenosine/S-adenosylhomocysteine deaminase (Q67NQ5; by sequence model)
- Syntrophobacter fumaroxidans (strain DSM 10017 / MPOB): mtaD, 5-methylthioadenosine/S-adenosylhomocysteine deaminase (A0LMI3; by sequence model)
- Syntrophomonas wolfei subsp. wolfei (strain DSM 2245B / Goettingen): mtaD, 5-methylthioadenosine/S-adenosylhomocysteine deaminase (Q0AYV2; by sequence model)
- Syntrophus aciditrophicus (strain SB): mtaD1, 5-methylthioadenosine/S-adenosylhomocysteine deaminase 1 (Q2LTB7; by sequence model); mtaD2, 5-methylthioadenosine/S-adenosylhomocysteine deaminase 2 (Q2LUH4; by sequence model)
- Teredinibacter turnerae (strain ATCC 39867 / T7901): mtaD, 5-methylthioadenosine/S-adenosylhomocysteine deaminase (C5BSJ0; by sequence model)
- Thermoanaerobacter pseudethanolicus (strain ATCC 33223 / 39E) (Clostridium thermohydrosulfuricum): mtaD, 5-methylthioadenosine/S-adenosylhomocysteine deaminase (B0K8R8; by sequence model)
- Thermoanaerobacter sp. (strain X514): mtaD, 5-methylthioadenosine/S-adenosylhomocysteine deaminase (B0K2W0; by sequence model)
- Thermococcus kodakarensis (strain ATCC BAA-918 / JCM 12380 / KOD1) (Pyrococcus kodakaraensis (strain KOD1)): mtaD, 5-methylthioadenosine/S-adenosylhomocysteine deaminase (Q5JER0; by sequence model)
- Thermococcus onnurineus (strain NA1): mtaD, 5-methylthioadenosine/S-adenosylhomocysteine deaminase (B6YUF8; by sequence model)
- Thermococcus sibiricus (strain DSM 12597 / MM 739): mtaD, 5-methylthioadenosine/S-adenosylhomocysteine deaminase (C6A048; by sequence model)
- Thermodesulfovibrio yellowstonii (strain ATCC 51303 / DSM 11347 / YP87): mtaD, 5-methylthioadenosine/S-adenosylhomocysteine deaminase (B5YLB7; by sequence model)

Literature: PMID:17603473
